Gcnt2, glucosaminyl (N-acetyl) transferase 2, I-branching enzyme (Mus musculus)
============================================================

Lipid-related gene in the LIPID MAPS Proteome Database (LMP000646). Gene ID 14538. UniProt P97402, Q6T5E4, Q7TPQ8.

Synonyms: 5330430K10Rik; IGnT; IGnTA; IGnTB; IGnTC
Map Location: 13 A5 13 20.12 cM
EC Number: 2.4.1.150
Catalytic Activity: UDP-N-acetyl-D-glucosamine + beta-D- galactosyl-1,4-N-acetyl-D-glucosaminyl-R = UDP + N-acetyl-beta-D- glucosaminyl-1,6-beta-D-galactosyl-1,4-N-acetyl-D-glucosaminyl-R.
Function: Branching enzyme that converts linear into branched poly-N-acetyllactosaminoglycans. Introduces the blood group I antigen during embryonic development. It is closely associated with the development and maturation of erythroid cells.
Pathway: Protein modification; protein glycosylation.
Similarity: Belongs to the glycosyltransferase 14 family. {ECO:0000305}.
Subcellular Location: Golgi apparatus membrane; Single-pass type II membrane protein.
KEGG pathways: Glycosphingolipid biosynthesis - lacto and neolacto series; Metabolic pathways
BioCyc pathways: heparan sulfate biosynthesis; heparan sulfate biosynthesis (late stages)
GO function: acetylglucosaminyltransferase activity (IDA); N-acetyllactosaminide beta-1,6-N-acetylglucosaminyltransferase activity (IEA)
GO process: maintenance of lens transparency (IEA); negative regulation of cell-substrate adhesion (IEA); positive regulation of cell migration (IEA); positive regulation of cell proliferation (IMP); positive regulation of epithelial to mesenchymal transition (IMP); positive regulation of ERK1 and ERK2 cascade (IMP); positive regulation of heterotypic cell-cell adhesion (IEA); positive regulation of protein kinase B signaling (IMP); posttranscriptional regulation of gene expression (IMP); protein glycosylation (IEA); transforming growth factor beta receptor signaling pathway (IMP)
GO component: Golgi apparatus (IEA); integral component of membrane (IEA)
Domains: Glycosyl transferase, family 14